ZNF281: innate immunity interactions
Curated in InnateDB. Organism: Homo sapiens.

ISG15 interacts with ZNF281 (physical association). affinity chromatography technology, PMID 16009940; unspecified method, epithelial cell, cervical cancer cell line, PMID 16009940
ZNF281 interacts with ELAVL1 (physical association; ZNF281 rna). anti bait coimmunoprecipitation, epithelial cell, cervical cancer cell line, PMID 19322201